# Globoside Globo-H (t18:0)

SwissLipids class SLM:000758210.
Synonyms: alpha-L-Fuc-(1->2)-beta-D-Gal-(1->3)-beta-D-GalNAc-(1->3)-alpha-D-Gal-(1->4)-beta-D-Gal-(1->4)-beta-D-Glc-(1<->1')-ceramide(t18:0)
Parent class: Globoside Globo-H
Formula: C57H101N2O33R
SMILES: O([C@@H]1[C@H](O[C@@H](OC[C@@H]([C@@H]([C@@H](CCCCCCCCCCCCCC)O)O)NC(*)=O)[C@@H]([C@H]1O)O)CO)[C@H]2[C@@H]([C@H]([C@H]([C@H](O2)CO)O[C@@H]3[C@@H]([C@H]([C@H]([C@H](O3)CO)O)O[C@H]4[C@@H]([C@H]([C@H]([C@H](O4)CO)O)O[C@H]5[C@@H]([C@H]([C@H]([C@H](O5)CO)O)O)O[C@@H]6O[C@H]([C@H]([C@H]([C@@H]6O)O)O)C)NC(=O)C)O)O)O
ChEBI: CHEBI:141019
Lipid structures in the class: 85